Regulon: rpoH regulon
Species: Escherichia coli str. K-12 substr. MG1655
Database: Abasy Atlas
Regulator gene: b3461, RNA polymerase sigma factor RpoH

Activated targets (166):
- fxsA (b4140), inner membrane protein; overproduction inhibits F exclusion of bacteriophage T7: strong evidence
- rsmJ (b3497), 16S rRNA m2G1516 methyltransferase: strong evidence
- pncC (b2700), NMN aminohydrolase: strong evidence
- b2591, 16S ribosomal RNA: weak evidence
- ydeO (b1499), YdeO DNA-binding transcriptional dual regulator: strong evidence
- creA (b4397), conserved protein: strong evidence
- creB (b4398), CreB transcriptional regulator: strong evidence
- creC (b4399), CreC: strong evidence
- yciH (b1282), translation initiation factor: strong evidence
- clpX (b0438), ClpX: strong evidence
- clpP (b0437), ClpP: strong evidence
- mutL (b4170), MutL: strong evidence
- mutM (b3635), formamidopyrimidine DNA glycosylase: strong evidence
- bssS (b1060), regulator of biofilm formation: strong evidence
- pgpC (b2560), phosphatidylglycerophosphatase C: weak evidence
- yeaD (b1780), conserved protein: strong evidence
- pgpA (b0418), phosphatidylglycerophosphatase A: strong evidence
- clpB (b2592), ClpB chaperone: strong evidence
- osmF (b2131), OsmF: strong evidence
- ptsI (b2416), PtsI: strong evidence
- ptsH (b2415), HPr: strong evidence
- b3851, 16S ribosomal RNA: weak evidence
- b2589, 23S ribosomal RNA: weak evidence
- b3853, tRNA-Ala: weak evidence
- b3852, tRNA-Ile: weak evidence
- ldhA (b1380), D-lactate dehydrogenase - fermentative: strong evidence
- crr (b2417), Enzyme IIAGlc; Crr: strong evidence
- grpE (b2614), nucleotide exchange factor GrpE: strong evidence
- ftsH (b3178), ATP-dependent zinc metalloprotease FtsH: strong evidence
- b2590, tRNA-Glu: weak evidence
- yfjV (b2641), pseudo: strong evidence
- hemW, heme chaperone HemW: strong evidence
- b3275, 23S ribosomal RNA: strong evidence
- b3274, 5S ribosomal RNA: strong evidence
- b3277, tRNA-Ile: strong evidence
- b3276, tRNA-Ala: strong evidence
- yrfG (b3399), purine nucleotidase: strong evidence
- waaF (b3620), ADP-heptose:LPS heptosyltransferase II: strong evidence
- b3273, tRNA-Thr: strong evidence
- b3272, 5S ribosomal RNA: strong evidence
- lnt (b0657), apolipoprotein N-acyltransferase: strong evidence
- zntR (b3292), ZntR transcriptional activator: strong evidence
- b3278, 16S ribosomal RNA: strong evidence
- waaL (b3622), O-antigen ligase: strong evidence
- b3969, tRNA-Glu: strong evidence
- b3968, 16S ribosomal RNA: strong evidence
- gapA (b1779), glyceraldehyde 3-phosphate dehydrogenase-A monomer: strong evidence
- lipB (b0630), lipoyl(octanoyl) transferase: strong evidence
- trmA (b3965), tRNA m5U54 methyltransferase: strong evidence
- metA (b4013), homoserine O-succinyltransferase: strong evidence
- b3756, 16S ribosomal RNA: weak evidence
- b3757, tRNA-Glu: weak evidence
- b3758, 23S ribosomal RNA: weak evidence
- b3759, 5S ribosomal RNA: weak evidence
- ycjX (b1321), conserved protein: strong evidence
- yehR (b2123), conserved protein: strong evidence
- ycjF (b1322), conserved inner membrane protein: strong evidence
- yehW (b2128), YehW: strong evidence
- mbiA, uncharacterized protein MbiA: strong evidence
- b3970, 23S ribosomal RNA: strong evidence
- b3971, 5S ribosomal RNA: strong evidence
- ribE (b0415), RibE: strong evidence
- htpX (b1829), heat shock protein, integral membrane protein: strong evidence
- hspQ (b0966), heat shock protein, hemimethylated DNA-binding protein: strong evidence
- mhpT (b0353), 3-hydroxyphenylpropionate / 3-hydroxycinnamate:H+ symporter: weak evidence
- tpke11, Tpke11: strong evidence
- yjiT (b4342), conserved protein: strong evidence
- cnoX, chaperedoxin: strong evidence
- ispH (b0029), 1-hydroxy-2-methyl-2-(E)-butenyl 4-diphosphate reductase: strong evidence
- ileS (b0026), isoleucyl-tRNA synthetase: strong evidence
- yjaZ (b3989), conserved protein: strong evidence
- htpG (b0473), HtpG monomer: strong evidence
- tyrR (b1323), TyrR DNA-binding transcriptional dual regulator: strong evidence
- yrdA (b3279), conserved protein: strong evidence
- rpoD (b3067), RNA polymerase, sigma 70 (sigma D) factor: strong evidence
- b0205, 5S ribosomal RNA: strong evidence
- b0204, 23S ribosomal RNA: strong evidence
- mngB (b0732), α-mannosidase: weak evidence
- b0201, 16S ribosomal RNA: strong evidence
- b0203, tRNA-Ala: strong evidence
- b0202, tRNA-Ile: strong evidence
- lapA (b1279), lipopolysaccharide assembly protein LapA: strong evidence
- lapB (b1280), lipopolysaccharide assembly protein LapB: strong evidence
- yehX (b2129), YehX: strong evidence
- yehY (b2130), YehY: strong evidence
- hflC (b4175), regulator of FtsH protease: strong evidence
- pphA (b1838), protein phosphatase 1 modulates phosphoproteins, signals protein misfolding: strong evidence
- lon (b0439), Lon: strong evidence
- hflK (b4174), regulator of FtsH protease: strong evidence
- cas1 (b2755), multifunctional nuclease: strong evidence
- cas2 (b2754), predicted endoribonuclease: strong evidence
- yceJ (b1057), predicted cytochrome b561: strong evidence
- yceI (b1056), predicted protein: strong evidence
- tadA (b2559), tRNA-specific adenosine deaminase monomer: weak evidence
- hflX (b4173), GTPase associated with the 50S subunit of the ribosome: strong evidence
- xerD (b2894), site-specific recombinase: strong evidence
- phoQ (b1129), PhoQ sensory histidine kinase: strong evidence
- casD (b2757), Cascade subunit D: strong evidence
- yjhG (b4297), KpLE2 phage-like element; D-xylonate dehydratase: strong evidence
- raiA (b2597), stationary phase translation inhibitor and ribosome stability factor: strong evidence
- rlmE (b3179), 23S rRNA 2'-O-ribose U2552 methyltransferase: strong evidence
- yjhI (b4299), KpLE2 phage-like element; predicted DNA-binding transcriptional regulator: strong evidence
- yjhH (b4298), KpLE2 phage-like element; 2-dehydro-3-deoxy-D-pentonate aldolase: strong evidence
- b4007, 16S ribosomal RNA: weak evidence
- rdgB (b2954), dITP/XTP pyrophosphatase: strong evidence
- thiL (b0417), thiamin monophosphate kinase: strong evidence
- prlC (b3498), oligopeptidase A: strong evidence
- b4009, 23S ribosomal RNA: weak evidence
- b4008, tRNA-Glu: weak evidence
- rpmE (b3936), 50S ribosomal subunit protein L31: strong evidence
- lspA (b0027), prolipoprotein signal peptidase II: strong evidence
- bidA, dethiobiotin synthetase BidA: strong evidence
- b2588, 5S ribosomal RNA: weak evidence
- mlc (b1594), Mlc DNA-binding transcriptional repressor: strong evidence
- yibA (b3594), predicted lyase containing HEAT-repeat: strong evidence
- b4433, ncRNA: strong evidence
- yccE (b1001), predicted protein: strong evidence
- nusB (b0416), transcription antitermination protein NusB: strong evidence
- yiaA (b3562), conserved inner membrane protein: strong evidence
- hfq (b4172), RNA-binding protein that affects many cellular processes; homolog of mammalian Sm/Sm-like proteins: strong evidence
- ibpA (b3687), small heat shock protein IbpA: strong evidence
- can (b0126), carbonic anhydrase 2 monomer: strong evidence
- ibpB (b3686), small heat shock protein IbpB: strong evidence
- ppiD (b0441), periplasmic folding chaperone: strong evidence
- dnaK (b0014), chaperone protein DnaK: strong evidence
- dnaJ (b0015), chaperone protein DnaJ: strong evidence
- holC (b4259), DNA polymerase III, χ subunit: strong evidence
- dsbC (b2893), DsbC monomer: strong evidence
- casE (b2756), crRNA endonuclease: strong evidence
- hrsA (b0731), 2-O-alpha-mannosyl-D-glycerate specific PTS enzyme II: weak evidence
- miaA (b4171), tRNA(i6A37) synthase: strong evidence
- phoP (b1130), PhoP: strong evidence
- hldD (b3619), ADP-L-glycero-D-mannoheptose 6-epimerase: strong evidence
- rnlA (b2630), CP4-57 prophage; RNase LS, toxin of the RnlAB toxin-antitoxin system: strong evidence
- narP (b2193), NarP: strong evidence
- b4010, 5S ribosomal RNA: weak evidence
- rapA (b0059), RNA polymerase-binding ATPase and RNAP recycling factor: strong evidence
- ybeZ (b0660), predicted protein with nucleoside triphosphate hydrolase domain: strong evidence
- ybeX (b0658), predicted ion transport protein: strong evidence
- ybeY (b0659), endoribonuclease involved in maturation of 16S rRNA and ribosome quality control: strong evidence
- fkpB (b0028), peptidyl-prolyl cis-trans isomerase: strong evidence
- glnS (b0680), glutaminyl-tRNA synthetase: strong evidence
- ybeD (b0631), conserved protein: strong evidence
- ackA (b2296), acetate kinase: weak evidence
- hslU (b3931), ATPase component of the HslVU protease: strong evidence
- sdaA (b1814), L-serine deaminase I: strong evidence
- yhdN (b3293), conserved protein: strong evidence
- valS (b4258), valyl-tRNA synthetase: strong evidence
- rfaC (b3621), ADP-heptose:LPS heptosyltransferase 1: strong evidence
- nfuA (b3414), iron-sulfur cluster scaffold protein: strong evidence
- groS (b4142), GroES cochaperonin: strong evidence
- pyrF (b1281), PyrF: strong evidence
- ydhQ (b1664), conserved protein: strong evidence
- recJ (b2892), RecJ: strong evidence
- b3855, 5S ribosomal RNA: weak evidence
- groL (b4143), GroEL chaperonin: strong evidence
- b3854, 23S ribosomal RNA: weak evidence
- yafD (b0209), conserved protein: strong evidence
- yafE (b0210), predicted S-adenosylmethionine-dependent methyltransferase: strong evidence
- hslO (b3401), molecular chaperone Hsp33: strong evidence
- hslR (b3400), heat shock protein Hsp15 involved in ribosome recycling: strong evidence
- hslV (b3932), peptidase component of the HslVU protease: strong evidence
- ybfE (b0685), LexA-regulated protein: weak evidence
- yafU (b0218), predicted inner membrane protein: strong evidence
- raiZ, ncRNA: strong evidence
- topA (b1274), DNA topoisomerase I: strong evidence
